MNXR179587: RXN66-20-(NAD)

Reaction: NADH + O2 + 4alpha-methyl-5alpha-cholest-8-en-3beta-ol = 4alpha-hydroxymethyl-5alpha-cholest-8-en-3beta-ol + NAD(+)
Not balanced or not checked.
Compounds:
- NADH (MNXM10; chebi:57945), C21H27N7O14P2, charge -2, SMILES NC(=O)C1=CN([C@@H]2O[C@H](COP(=O)([O-])OP(=O)([O-])OC[C@H]3O[C@@H](N4C=NC5=C4N=CN=C5N)[C@H](O)[C@@H]3O)[C@@H](O)[C@H]2O)C=CC1
- O2 (MNXM735438; chebi:15379), O2, charge 0, SMILES O=O
- 4alpha-methyl-5alpha-cholest-8-en-3beta-ol (MNXM736087; chebi:87051), C28H48O, charge 0, SMILES CC(C)CCC[C@@H](C)[C@H]1CC[C@H]2C3=C(CC[C@]12C)[C@@]1(C)CC[C@H](O)[C@@H](C)[C@@H]1CC3
- 4alpha-hydroxymethyl-5alpha-cholest-8-en-3beta-ol (MNXM726097; chebi:87053), C28H48O2, charge 0, SMILES CC(C)CCC[C@@H](C)[C@H]1CC[C@H]2C3=C(CC[C@]12C)[C@@]1(C)CC[C@H](O)[C@@H](CO)[C@@H]1CC3
- NAD(+) (MNXM8; chebi:57540), C21H26N7O14P2, charge -1, SMILES NC(=O)C1=CC=C[N+]([C@@H]2O[C@H](COP(=O)([O-])OP(=O)([O-])OC[C@H]3O[C@@H](N4C=NC5=C4N=CN=C5N)[C@H](O)[C@@H]3O)[C@@H](O)[C@H]2O)=C1

The same reaction in each source database:
- ModelSEED rxn31023 (RXN66-20-(NAD); reac_1222): NADH + O2 + 4alpha-methyl-cholesta-8-enol = NAD + 4alpha-hydroxymethyl-5alpha-cholesta-8-en-3beta-ol
